Possible Homo sapiens genes, matched automatically to the figure's text: SYK, FYN, CBL
Possible Mus musculus genes, matched automatically to the figure's text: Sh2, Sh3, Syk, Fyn, Cbl

Caption: A molecular basis for synergistic activation through pairs of coactivation receptors on NK cells. Cytotoxicity and secretion by primary resting NK cells requires synergistic signals from two coactivation receptors, such as 2B4 and NKG2D or 2B4 and DNAM-1. This synergy is required to overcome inhibition by the ubiquitin ligase c-Cbl of a Vav1-dependent activation pathway. Stimulation through 2B4 results in a Fyn-dependent, Syk-independent, selective phosphorylation of Tyr113, but not Tyr128 in the adaptor protein SLP-76. Conversely, stimulation through NKG2D or DNAM-1 results in selective, Syk-independent phosphorylation of Tyr128, but not Tyr113 in SLP-76. In contrast, stimulation by the Fcγ receptor CD16 results in Syk-dependent phosphorylation of both Tyr113 and Tyr128, as is the case after TCR signaling in T cells.
Paper: Controlling NK Cell Responses: Integration of Signals for Activation and Inhibition. Eric O. Long, et al. Annu Rev Immunol. ;31:10.1146/annurev-immunol-020711-075005. PMC3868343, F2
Pathway figure: Molecular basis for synergistic activation through pairs of coactivation receptors on NK cells
